Organism: Listeriaceae
Source: RegPrecise 3
Regulator type: Transcription factor
Genomes: Listeria monocytogenes EGD-e (6 genes); Listeria innocua Clip11262 (6 genes); Listeria welshimeri serovar 6b str. SLCC5334 (6 genes); Listeria seeligeri serovar 1/2b str. SLCC3954 (6 genes)
Most common sites: TAATTGGTATAGACCGATTT, TCACAAGTATAGACCAATTA, AAATTGGTCTATATCAATTT, GAATTGGTCTATATCAATTT, TCTTTGGTATATGCCAAACG, AAATCGGAATAGACCGGTTT

Regulated gene orthologs, most conserved first:
- pfk (6-phosphofructokinase (EC 2.7.1.11)): 4 of 4 genomes (lmo1571, lin1606, lwe1584, lse_1486)
- fbp (Fructose-1,6-bisphosphatase, Bacillus type (EC 3.1.3.11)): 4 of 4 genomes (lmo0830, lin0825, lwe0821, lse_0730)
- COG3469 (Chitinase (EC 3.2.1.14)): 4 of 4 genomes (lmo1883, lin1996, lwe1902, lse_1866)
- nagA (N-acetylglucosamine-6-phosphate deacetylase (EC 3.5.1.25)): 4 of 4 genomes (lmo0956, lin0955, lwe0938, lse_0858)
- nagB (Glucosamine-6-phosphate deaminase (EC 3.5.99.6)): 4 of 4 genomes (lmo0957, lin0956, lwe0939, lse_0859)
- nagR (Transcriptional regulator of N-Acetylglucosamine utilization, GntR family): 4 of 4 genomes (lmo0958, lin0957, lwe0940, lse_0860)

Regulog: NagR - Listeriaceae
Biological process: N-acetylglucosamine utilization
Effector: N-acetylglucosamine-6-phosphate
Regulator family: GntR/Others
